Pathway figure: Gene ontology and interaction networks of proteins related to oxidative stress and antioxidant defense pathway in P
Paper: Heterogeneous Porphyromonas gingivalis LPS modulates immuno-inflammatory response, antioxidant defense and cytoskeletal dynamics in human gingival fibroblasts. Thanuja D. K. Herath, et al. Sci Rep. 2016;6:29829. PMC4990928, F5
Possible Homo sapiens genes, matched automatically to the figure's text: ALCAM, TRMU, DHCR24, MARK1

Caption: (A) Gene ontology and interaction networks of proteins related to oxidative stress and antioxidant defense pathway in P. gingivalis LPS1690-induced HGFs secretome analysed by Ingenuity Pathways Analysis software. Upregulated genes are shown in red color and down regulated ones are shown in green color. P. gingivalis LPS1690 markedly induced the antioxidant defense molecules SOD2 (MnSOD), SOD3 and NOX5. (B) Gene ontology and interaction networks of proteins related to oxidative stress and antioxidant defense pathway in P. gingivalis LPS1435/1449-induced HGFs secretome analysed by Ingenuity Pathways Analysis software. Upregulated genes are shown in red color and down regulated ones are shown in green color.
